MNXR137615: acyl-[acyl-carrier-protein] synthetase (n-C13:0)

Reaction: diphosphate (MNXM11) + AMP (MNXM728294) + Iso-C13:0 ACP (MNXM8747) = ATP (MNXM3) + 11-methyldodecanoate (MNXM58383) + ACP (MNXM740696)
Not balanced or not checked.
Compounds:
- diphosphate (MNXM11; chebi:33019), HO7P2, charge -3, SMILES [H]OP(=O)([O-])OP(=O)([O-])[O-]
- AMP (MNXM728294; chebi:456215), C10H12N5O7P, charge -2, SMILES NC1=NC=NC2=C1N=CN2[C@@H]1O[C@H](COP(=O)([O-])[O-])[C@@H](O)[C@H]1O
- Iso-C13:0 ACP (MNXM8747; seedM:cpd17009)
- ATP (MNXM3; chebi:30616), C10H12N5O13P3, charge -4, SMILES NC1=NC=NC2=C1N=CN2[C@@H]1O[C@H](COP(=O)([O-])OP(=O)([O-])OP(=O)([O-])[O-])[C@@H](O)[C@H]1O
- 11-methyldodecanoate (MNXM58383; chebi:77197), C13H25O2, charge -1, SMILES CC(C)CCCCCCCCCC(=O)[O-]
- ACP (MNXM740696; seedM:cpd11493)
EC numbers: 6.2.1.20 (long-chain-fatty-acid--[acyl-carrier-protein] ligase)

The same reaction in each source database:
- ModelSEED rxn13658 (acyl-[acyl-carrier-protein] synthetase (n-C13:0); AACPS9): ATP + ACP + Iso-C13:0 = PPi + AMP + Iso-C13:0 ACP
